Relations of Homo sapiens PTK2 in INOH, through Pathway Commons
These relations were computed from reaction records, so a cited paper may support only one of the underlying steps. Where INOH names a whole class, such as kinases, every member is listed, tested or not.

PTK2 changes the state of AKT1 [PMID 8978681, 9228007, 9445477, 9690513, 9722592, 10377409 and 1250 more]; AKT2 [PMID 13678960, 15996891, 16303314]; AKT3 [PMID 13678960, 15996891, 16303314].
PTK2 controls phosphorylation of AKT1 [PMID 8978681, 9228007, 9445477, 9690513, 9722592, 10377409 and 1247 more]; AKT2 [PMID 15996891, 16303314]; AKT3 [PMID 15996891, 16303314].